MNXR164865: 3-dehydrosphinganine reductase

Reaction: NADP(+) + a sphinganine = NADPH + a 3-dehydrosphinganine
Not balanced or not checked.
Compounds:
- NADP(+) (MNXM5; chebi:58349), C21H25N7O17P3, charge -3, SMILES NC(=O)C1=CC=C[N+]([C@@H]2O[C@H](COP(=O)([O-])OP(=O)([O-])OC[C@H]3O[C@@H](N4C=NC5=C4N=CN=C5N)[C@H](OP(=O)([O-])[O-])[C@@H]3O)[C@@H](O)[C@H]2O)=C1
- a sphinganine (MNXM733691; metacycM:DIHYDRO-SPHINGOSINE), C18H39NO2*, charge 1, SMILES [*]CCCCCCCCCCCCCCCC(O)C([NH3+])CO
- NADPH (MNXM738702; chebi:57783), C21H26N7O17P3, charge -4, SMILES NC(=O)C1=CN([C@@H]2O[C@H](COP(=O)([O-])OP(=O)([O-])OC[C@H]3O[C@@H](N4C=NC5=C4N=CN=C5N)[C@H](OP(=O)([O-])[O-])[C@@H]3O)[C@@H](O)[C@H]2O)C=CC1
- a 3-dehydrosphinganine (MNXM743842; metacycM:CPD-22221), C18H37NO2*, charge 1, SMILES [*]CCCCCCCCCCCCCCCC(=O)[C@@H]([NH3+])CO
EC numbers: 1.1.1.102 (3-dehydrosphinganine reductase)

The same reaction in each source database:
- MetaCyc RXN-20505: a sphinganine + NADP+ <= a 3-dehydrosphinganine + NADPH + H+
